Phosphatidylcholine Biosynthesis PC(11M5/9D3) (SMP0030298, PW031180)

Organism: Homo sapiens
Category: Metabolite Pathway / Metabolic

Reactions and transport
1. Ethanolamine + Adenosine triphosphate => Adenosine diphosphate + Hydrogen Ion + O-Phosphoethanolamine; catalyst: Choline kinase alpha (CHKA); EC 2.7.1.82
2. Cytidine triphosphate + O-Phosphoethanolamine => CDP-Ethanolamine + Pyrophosphate; catalyst: Ethanolamine-phosphate cytidylyltransferase (PCYT2); EC 2.7.7.14
3. CDP-Ethanolamine + DG(11M5/9D3/0:0) => Cytidine monophosphate + PE(11M5/9D3); catalyst: Choline/ethanolaminephosphotransferase 1 (CEPT1)
4. PE(11M5/9D3) + S-Adenosylmethionine => S-Adenosylhomocysteine + PE-NMe(11M5/9D3); catalyst: Phosphatidylethanolamine N-methyltransferase (PEMT)
5. PE-NMe(11M5/9D3) + S-Adenosylmethionine => S-Adenosylhomocysteine + PE-NMe2(11M5/9D3); catalyst: Phosphatidylethanolamine N-methyltransferase (PEMT); EC 2.1.1.71
6. PE-NMe2(11M5/9D3) + S-Adenosylmethionine => S-Adenosylhomocysteine + PC(11M5/9D3); catalyst: Phosphatidylethanolamine N-methyltransferase (PEMT); EC 2.1.1.71
7. Choline + Adenosine triphosphate => Adenosine diphosphate + Phosphorylcholine; catalyst: Choline kinase alpha (CHKA)
8. Cytidine triphosphate + Phosphorylcholine => CDP-Choline + Pyrophosphate; catalyst: Choline-phosphate cytidylyltransferase A (PCYT1A); EC 2.7.7.15
9. DG(11M5/9D3/0:0) + CDP-Choline => Cytidine monophosphate + PC(11M5/9D3) + Hydrogen Ion; catalyst: Choline/ethanolaminephosphotransferase 1 (CEPT1)
10. PS(11M5/9D3) => Carbon dioxide + PE(11M5/9D3); catalyst: Phosphatidylserine decarboxylase proenzyme (PISD)

Proteins
Phosphatidylethanolamine N-methyltransferase (PEMT, Q9UBM1); Phosphatidylserine decarboxylase proenzyme (PISD, Q9UG56); Ethanolamine-phosphate cytidylyltransferase (PCYT2, Q99447); Choline/ethanolaminephosphotransferase 1 (CEPT1, Q9Y6K0); Choline kinase alpha (CHKA, P35790); Choline-phosphate cytidylyltransferase A (PCYT1A, P49585)

Metabolites
Adenosine diphosphate; Adenosine triphosphate; CDP-Choline; CDP-Ethanolamine; Carbon dioxide; Choline; Cytidine monophosphate; Cytidine triphosphate; DG(11M5/9D3/0:0); Ethanolamine; Hydrogen Ion; O-Phosphoethanolamine; PC(11M5/9D3); PE(11M5/9D3); PE-NMe(11M5/9D3); PE-NMe2(11M5/9D3); PS(11M5/9D3); Phosphorylcholine; Pyrophosphate; S-Adenosylhomocysteine; S-Adenosylmethionine

Summary
Phosphatidylcholines (PC) are a class of phospholipids that incorporate a phosphocholine headgroup into a diacylglycerol backbone. They are the most abundant phospholipid in eukaryotic cell membranes and has both structural and signalling roles. In eukaryotes, there exist two phosphatidylcholine biosynthesis pathways: the Kennedy pathway and the methylation pathway. The Kennedy pathway begins with the direct phosphorylation of free choline into phosphocholine followed by conversion into CDP-choline and subsequently phosphatidylcholine. It is the major synthesis route in animals. The methylation pathway involves the 3 successive methylations of phosphatidylethanolamine to form phosphatidylcholine. The first reaction of the Kennedy pathway involves the cytosol-localized enzyme choline/ethanolamine kinase catalyzing the conversion of choline into phosphocholine. Second, choline-phosphate cytidylyltransferase, localized to the endoplasmic reticulum membrane, catalyzes the conversion of phosphocholine to CDP-choline. Last, choline/ethanolaminephosphotransferase catalyzes phosphatidylcholine biosynthesis from CDP-choline. It requires either magnesium or manganese ions as cofactors. A parallel Kennedy pathway forms phosphatidylethanolamine from ethanolamine - the only difference being a different enzyme, ethanolamine-phosphate cytidylyltransferase, catalyzing the second step. Phosphatidylethanolamine is also synthesized from phosphatidylserine in the mitochondrial membrane by phosphatidylserine decarboxylase. Phosphatidylethanolamine funnels into the methylation pathway in which phosphatidylethanolamine N-methyltransferase (PEMT) then catalyzes three sequential N-methylation steps to convert phosphatidylethanolamine to phosphatidylcholine. PEMT uses S-adenosyl-L-methionine as a methyl donor.

References
PMID 19915674, PMID 22791820, PMID 10893425, PMID 24387990, PMID 24387991, PMID 7918629, PMID 9083101, PMID 14702039